Mechanism and signaling pathway for LET-mediated cellular uptake of siRNA
Low Electric Treatment activates Rho GTPase via Heat Shock Protein 90 and Protein Kinase C for Intracellular Delivery of siRNA. Mahadi Hasan, et al. Sci Rep. 2019;9:4114. PMC6412017, F6

Mechanism and signaling pathway for LET-mediated cellular uptake of siRNA. LET with siRNA induces the phosphorylation of Hsp90α and PKCγ, followed by the activation of Rho GTPase. The action remodeling induced by Rho GTPase promotes the cellular uptake and vesicular transport of siRNA.

Candidate Homo sapiens genes, from OCR of the figure and alias matching: RHOD, ACTG1, ACTC1, ACTB, ACTG2, HSP90AB1, ACTA2, ACTA1, HSP90AA1
